Reaction: 2 S-adenosyl-L-homocysteine + 2 H(+) + an N6,N6-dimethyladenine in rRNA = 2 S-adenosyl-L-methionine + adenine2085 in 23S rRNA
Mass and charge balanced.
Compounds:
- S-adenosyl-L-homocysteine (MNXM1102167; chebi:57856), C14H20N6O5S, charge 0, SMILES NC1=NC=NC2=C1N=CN2[C@@H]1O[C@H](CSCC[C@H]([NH3+])C(=O)[O-])[C@@H](O)[C@H]1O
- H(+) (MNXM1; mnx:PROTON), H, charge 1, SMILES [H+]
- an N6,N6-dimethyladenine in rRNA (MNXM728427; metacycM:N6N6-Dimethyladenine-Containing-rRNAs), C12H15N5O10P2*2, charge -2, SMILES [*]OP(=O)([O-])OC[C@H]1O[C@@H](N2C=NC3=C(N(C)C)N=CN=C32)[C@H](O)[C@@H]1OP(=O)([O-])O[*]
- S-adenosyl-L-methionine (MNXM1363767; chebi:59789), C15H23N6O5S, charge 1, SMILES C[S+](CC[C@H]([NH3+])C(=O)[O-])C[C@H]1O[C@@H](N2C=NC3=C2N=CN=C3N)[C@H](O)[C@@H]1O
- adenine2085 in 23S rRNA (MNXM14391; metacycM:23S-rRNA-adenine-2085), C10H11N5O10P2*2, charge -2, SMILES [*]OP(=O)([O-])OC[C@H]1O[C@@H](N2C=NC3=C(N)N=CN=C32)[C@H](O)[C@@H]1OP(=O)([O-])O[*]

The same reaction in each source database:
- MetaCyc: 2 S-adenosyl-L-methionine + adenine2085 in 23S rRNA => 2 S-adenosyl-L-homocysteine + N6-dimethyladenine2085 in 23S rRNA + 2 H+

Names: 23S rRNA (adenine(2085)-N(6))-dimethyltransferase
EC numbers: 2.1.1.184 (23S rRNA (adenine(2085)-N(6))-dimethyltransferase)
Source identifiers: MetaCyc RXN-11597
MetaNetX MNXR117037
